Organism: Theileria annulata Ankara
Source: Library of Apicomplexan Metabolic Pathways (LAMP)

Enzymes:
- Vacuolar ATP synthase 54 kDa proteolipid subunit; EC Number: 3.6.3.14; Gene id: TA02610
- Vacuolar ATP synthase subunit E; EC Number: 3.6.3.14; Gene id: TA03545
- Vacuolar ATP synthase 16 kDa proteolipid subunit; EC Number: 3.6.3.14; Gene id: TA07825
- Vacuoloar ATP synthase AC39 subunit; EC Number: 3.6.3.14; Gene id: TA08420
- Vacuolar ATP synthase subunit B; EC Number: 3.6.3.14; Gene id: TA08450
- Vacuolar ATP synthase subunit I; EC Number: 3.6.3.14; Gene id: TA10280
- Vacuolar ATP synthase catalytic subunit A; EC Number: 3.6.3.14; Gene id: TA10370
- Vacuolar ATP synthase 22 kDa proteolipid subunit; EC Number: 3.6.3.14; Gene id: TA11325
- Vacuolar ATP synthase subunit C; EC Number: 3.6.3.14; Gene id: TA12310
- Vacuolar ATP synthase subunit F; EC Number: 3.6.3.14; Gene id: TA13210
- Vacuolar ATP synthase subunit D; EC Number: 3.6.3.14; Gene id: TA13470
- Vacuolar ATP synthase subunit E; EC Number: 3.6.3.14; Gene id: TA17420
- Vacuolar ATP synthase subunit G1; EC Number: 3.6.3.14; Gene id: TA17730

Pathway name: Vacuolar-ATPase

Vacuolar-H+-ATPase is an enzyme complex found in organelles such as lysosomes and endosomes and in plasma membranes of eukaryotes. These V-ATPases couple the energy generated from ATP hydrolysis to pump protons across the membranes. They can serve many functions such as Ca2+ uptake, pH homeostasis and coupled transport. They have two domains V0 and V1 like the mitochondrial ATP synthase complexes (F0 and F1 domains). The V0 domain has five subunits and V1 has eight subunits. Of these, the S1 subunit of V0 domain is missing in all apicomplexans. The subunit H of V1 domain present in Toxoplasma gondii is missing in Piroplasma genomes.
